Text mining of the figure suggests these Homo sapiens genes: CDH2, CTNNB1, OPHN1, SRA1, ABI1, RHOA, CDC42, PAK3, FMN2, LIMK1, EPS8

Caption: Actin signaling pathways and their association with brain disorders. Shown is a schematic of proteins involved in regulating the spine actin cytoskeleton. The synaptic actin cytoskeleton is a common pathway in which mutations are associated with increased risk for brain disorders. Each protein highlighted by yellow stars has a genetic mutation associated with ID, SZ, or ASD, each of which are indicated in parentheses. Finally, the dashed lines surrounding the Arp2/3 complex and cofilin indicate the final points of signaling output for actin remodeling, both of which have been studied extensively through knock-out mouse studies. Loss of Arp2/3 complex activity in the mouse forebrain mimics aspects of psychiatric conditions such as schizophrenia-related disorders, whereas loss of cofilin is associated with decreased anxiety in mice. ROCK, Rho-associated kinase.
Paper: Actin Out: Regulation of the Synaptic Cytoskeleton. Erin F. Spence, et al. J Biol Chem. 2015 Nov 27;290(48):28613-28622. PMC4661376, FIGURE 3
Pathway figure: Actin signaling pathways and their association with brain disorders
